A KEGG ortholog group

Reactions catalysed:
ATP + Dihydropteroate + L-Glutamate <=> ADP + Orthophosphate + Dihydrofolate (R02237)

Pathways:
Folate biosynthesis (map00790)
Metabolic pathways (map01100)
Biosynthesis of cofactors (map01240)

Modules:
Tetrahydrofolate biosynthesis, GTP => THF (M00126)

Functional classification:
Enzymes > 6. Ligases > 6.3  Forming carbon-nitrogen bonds > 6.3.2  Acid-D-amino-acid ligases (peptide synthases) > 6.3.2.12  this ortholog

Name of this ortholog: dihydrofolate synthase
KEGG ortholog K20457
Symbol: DHFS
EC: 6.3.2.12

Genes in model organisms:
Saccharomyces cerevisiae (budding yeast): RMA1, FOL3
Arabidopsis thaliana (thale cress): GLA1
Schizosaccharomyces pombe (fission yeast): fol3
Oryza sativa japonica (Japanese rice): 9266309

Cross-references:
COG: COG0285
GO: 0008841

References:
Ravanel S et al. Tetrahydrofolate biosynthesis in plants: molecular and functional characterization of dihydrofolate synthetase and three isoforms of folylpolyglutamate synthetase in Arabidopsis thaliana. Proc Natl Acad Sci U S A 98:15360-5 (2001) doi:10.1073/pnas.261585098
Cherest H et al. Polyglutamylation of folate coenzymes is necessary for methionine biosynthesis and maintenance of intact mitochondrial genome in Saccharomyces cerevisiae. J Biol Chem 275:14056-63 (2000) doi:10.1074/jbc.275.19.14056
